urea cycle

Organism: Arabidopsis thaliana
Source: AraCyc PMN 17

Identifier: PWY-4984
Pathway class: Nitrogen Compound Metabolism
Part of: superpathway of L-citrulline metabolism
References: PMID 13958361, 16666818, 10561504, 17651442, 7770544, 10787060, 16730327, 13672962, 3545062, 4217066, 11946245, 4996649

Summary:
Supporting evidence for this pathway in Arabidopsis thaliana col: This pathway is on the list of Accept-If-Predicted Pathways (AIPP) generated for the COMET project, which includes pathways that are present widely throughout the plant kingdom. The AIPP list contains pathways that are automatically accepted if they are predicted for any plant species database. However, AIPP pathways are not automatically imported into databases if they are not predicted by the Pathologic program. Summary from MetaCyc: Most organisms have to deal with the excretion of nitrogen waste originating from protein and amino acid catabolism. In aquatic organisms the most common form of nitrogen waste is ammonia (ammonotelism), while land-dwelling organisms developed ways to convert the toxic ammonia to either urea (ureotelism) or uric acid (uricotelism). Generally, birds and saurian reptiles excrete uric acid, while the remaining species, including mammals, excrete urea [PMID 13672961, 13672962]. Remarkably, tadpoles excrete ammonia, and shift to urea production during metamorphosis [PMID 13672962]. The urea is formed in the livers of mammals in a cyclic pathway which was initially named the Krebs-Henseleit cycle after its discoverers, and later became known simply as the urea cycle. This cycle was partially deduced by Krebs and Henseleit in 1932 and was clarified in the 1940s as the roles of L-citrulline and L-arginino-succinate as intermediates were understood [PMID 3545062]. In this cycle, amino groups donated by ammonia and L-aspartate are converted to urea, while L-ornithine, L-citrulline, L-arginino-succinate, and L-arginine act as intermediates. Despite the generalization above, the pathway has been documented not only in mammals and amphibians, but in many other organisms as well, including birds [PMID 4217066], invertebrates [PMID 14465664, 5869779], insects [PMID 697760, 5791517], plants [PMID 13741005, 13958361], yeast [PMID 11946245], fungi [PMID 4996649], and even microorganisms [PMID 5593971, 5709377].

Reactions in order:
1. 2 ATP + hydrogen carbonate + ammonium => 2 ADP + phosphate + carbamoyl phosphate + 2 H+ (EC 6.3.4.16; RXN-13202)
   no enzyme is linked to this step in the database
2. L-ornithine + carbamoyl phosphate <=> H+ + L-citrulline + phosphate (EC 2.1.3.3; ORNCARBAMTRANSFER-RXN)
   enzyme: ornithine carbamoyltransferase, gene not recorded; located in mitochondrion
   enzyme: ornithine carbamoyltransferase, encoded by OTC (AT1G75330); evidence: PMID 10561504. Note: The cDNA encoding for ornithine carbamoyltransferase (OTC) has been identified from a T-DNA-tagged mutant. This mutant is sensitive to ornithine which accumulates due to a partial loss of function of the mutant allele of the OTC gene. The OTC gene overlaps with another, unrelated gene (AUL1), one of the rare cases of gene convergence observed in Arabidopsis thaliana [PMID 10561504].
   follows step 5
3. L-aspartate + L-citrulline + ATP => H+ + L-arginino-succinate + pyrophosphate + AMP (EC 6.3.4.5; ARGSUCCINSYN-RXN)
   enzyme: argininosuccinate synthase, encoded by AT4G24830
4. L-arginino-succinate <=> L-arginine + fumarate (EC 4.3.2.1; ARGSUCCINLYA-RXN)
   enzyme: argininosuccinate lyase, encoded by AT5G10920
   enzyme: argininosuccinate lyase, gene not recorded; inhibited by L-arginino-succinate; evidence: PMID 17651442. Note: The enzymatic activity reversibly converting argininosuccinate to arginine and fumarate, i.e. argininosuccinate lyase (EC 4.3.2.1) has been identified and partially purified from leaves of Arabidopsis thaliana. It has been established that the enzyme is dependent on fumarate and that the forward reaction is favored forming arginine and fumarate [PMID 17651442].
5. H2O + L-arginine <=> urea + L-ornithine (EC 3.5.3.1; ARGINASE-RXN)
   enzyme: arginase, encoded by ARGAH2 (AT4G08870); located in chloroplast; evidence: PMID 28716421. Note: Arabidopsis genome has two copies of arginase, ARGAH1 and ARGAH2. Co-transformation of ARGAH1 or ARGAH2 with the Arabidopsis arginine decarboxylase ACD2 was able to complement a yeast putrescine mutant. Further more, agmatinase activity at low substrate concentration was detected in ARGAH2 in an in vitro enzyme assay. Both ARGAH2 and ACD2 were shown to locate in the chloroplast. The two genes were co-expressed under stress conditions such as drought, oxidative stress, wounding, and methyl jasmonate treatments.
   enzyme: arginase, encoded by ARGAH1 (AT4G08900); evidence: PMID 7770544. Note: A Arabidopsis thaliana cDNA clone was recovered by complementation of an arginase deficient yeast mutant. The isolates of the complemented mutant produced urea in the presence of L-arginine, indicating that the ariginase was present. This enzyme catalyzes the conversion of arginine to ornithine and it occurs as a single copy in the Arabidopsis thaliana genome [PMID 7770544].

Genes (7): OTC, AT4G24830, AT5G10920, ARGAH2, ARGAH1, CARB, CARA
